Pathway figure: Multiple roles of endocytosis and autophagy in intracellular remodeling during oocyte-to-embryo transition
Paper: Multiple roles of endocytosis and autophagy in intracellular remodeling during oocyte-to-embryo transition. Ken SATO. Proc Jpn Acad Ser B Phys Biol Sci. 2022 May 11;98(5):207-221. PMC9130481, F2
Automatic matches of the figure's words to Homo sapiens gene names (unchecked): CAV1, RAB35, APC

Caption: (A) Receptor-mediated endocytosis of yolk components. Yolk components secreted from the intestine are endocytosed by the growing oocytes. RME-2 is a yolk receptor that is recycled between the plasma membrane and endosomes to deliver yolk components to yolk granules in growing oocytes. Many proteins, including RME proteins are involved in this process. After fertilization, RME-2 is delivered to lysosomes via the multivesicular body (MVB) pathway for degradation. CHC, clathrin heavy chain; PM, plasma membrane. (B) Selective degradation of maternal membrane proteins in embryos. Some of the maternal membrane proteins (RME-2, CAV-1, CHS-1, and EGG-1) are internalized by clathrin-dependent endocytosis and delivered to lysosomes via the MVB pathway. This process depends on meiotic cell cycle progression triggered by anaphase-promoting complex/cyclosome (APC/C). Ubiquitin-conjugating enzymes (E2) such as UBC-13 and its variants, UEV-1, are involved in the ubiquitination of maternal membrane proteins. By contrast, SNB-1 and SYN-4, which are general factors regulating membrane trafficking, remain after fertilization and continue to function in embryos. PM, plasma membrane.
